PROSER1
Organism: Homo sapiens
Identifier: Q86XN7
Protein name: Proline and serine-rich protein 1

Regulation collected from pathway and interaction resources:
1. FOXP3 (Forkhead box protein P3) regulates transcription of PROSER1 [HTRIdb; PMID 20554955]

Intercellular roles and location: intracellular